HDAC6 (Homo sapiens): relations recorded in PhosphoSitePlus

HDAC6 has its phosphorylation controlled by CSNK2A1 [PMID 21486957]; EGFR [PMID 20029029]; GRK5 [PMID 15302935, 16964243, 21712546, 21983960, 22115753, 22424773 and 12 more]; MAPK1 [PMID 24089523, 24275569]; MAPK3 [PMID 24089523, 24275569].